Betaxolol Action Pathway
Source: PathBank, through Pathway Commons. Organism: Homo sapiens.
The pairs below are inferred automatically from reactions and complexes. Any citations are for those, not for the pair itself.

Network:
- Each of ABCC8, ABCC9, KCNA5, KCND3, KCNE1, KCNE2, KCNH2, KCNIP2, KCNJ11, KCNJ2, KCNJ3, KCNJ4, KCNJ5, KCNJ8, KCNK1, KCNQ1 catalyses a step that precedes the step catalysed by ATP1A1, ATP1A2, ATP1A3, ATP1A4, ATP1B1, ATP1B2, ATP1B3, FXYD2 [PMID 2430951, 2477373, 2559024, 2838329, 8798450, 8918259 and 64 more]; HCN4.
- Each of ALG10B, SNTA1, SNTB1, SNTB2 catalyses a step that precedes the step catalysed by ATP1A1, ATP1A2, ATP1A3, ATP1A4, ATP1B1, ATP1B2, ATP1B3, FXYD2, HCN4.
- Each of ATP1A1, ATP1A2, ATP1A3, ATP1A4, ATP1B1, ATP1B2, ATP1B3, FXYD2 catalyses a step that precedes the step catalysed by ABCC8, ABCC9, KCNA5, KCND3, KCNE1, KCNE2, KCNH2, KCNIP2, KCNJ11, KCNJ2, KCNJ3, KCNJ4, KCNJ5, KCNJ8, KCNK1, KCNQ1 [PMID 2430951, 2477373, 2559024, 2838329, 8798450, 8918259 and 64 more]; ALG10B, SNTA1, SNTB1, SNTB2; DLG1, SCN5A, SCNN1A, SCNN1B, SCNN1D, SCNN1G [PMID 1309946, 1325650, 2430951, 2477373, 2559024, 2838329 and 51 more]; SLC8A1 [PMID 1374913, 2430951, 2477373, 2559024, 2838329, 8021246 and 12 more].
- Each of CACNA1C, CACNA2D2, CACNB1, TRPV5 catalyses a step that precedes the step catalysed by RYR2; SLC8A1 [PMID 1309948, 1374913, 2457808, 2844759, 5961668, 6218823 and 54 more].
- Each of CACNA1G, CACNA1H catalyses a step that precedes the step catalysed by RYR2, SLC8A1.
- Each of DLG1, SCN5A, SCNN1A, SCNN1B, SCNN1D, SCNN1G catalyses a step that precedes the step catalysed by ATP1A1, ATP1A2, ATP1A3, ATP1A4, ATP1B1, ATP1B2, ATP1B3, FXYD2 [PMID 1309946, 1325650, 2430951, 2477373, 2559024, 2838329 and 51 more]; HCN4.
- HCN4 catalyses a step that precedes the step catalysed by ABCC8, ALG10B, DLG1, KCNA5, KCND3, KCNE1, KCNE2, KCNH2, KCNIP2, KCNJ2, KCNJ3, KCNJ4, KCNJ5, KCNJ8, KCNK1, KCNQ1, SCN5A, SCNN1A, SCNN1B, SCNN1D, SCNN1G, SLC8A1, SNTA1, SNTB1, SNTB2; ABCC9, KCNJ11 [PMID 9023774, 9230439, 9452476, 9831708, 10025409, 10219239 and 55 more].
- SLC8A1 catalyses a step that precedes the step catalysed by ATP1A1, ATP1A2, ATP1A3, ATP1A4, ATP1B1, ATP1B2, ATP1B3, FXYD2 [PMID 1374913, 2430951, 2477373, 2559024, 2838329, 8021246 and 12 more]; CACNA1C, CACNA2D2, CACNB1, TRPV5 [PMID 1309948, 1374913, 2457808, 2844759, 5961668, 6218823 and 54 more]; CACNA1G, CACNA1H, HCN4.
- Each of ABCC8, ABCC9, KCNA5, KCND3, KCNE1, KCNE2, KCNH2, KCNIP2, KCNJ11, KCNJ2, KCNJ3, KCNJ4, KCNJ5, KCNJ8, KCNK1, KCNQ1 controls transport of the chemical potassium(1+) [PMID 9023774, 9230439, 9452476, 9831708, 10025409, 10219239 and 51 more].
- Each of ALG10B, DLG1 controls transport of the chemical potassium(1+).
- Each of ATP1A1, ATP1A2, ATP1A3, ATP1A4, ATP1B1, ATP1B2, ATP1B3 controls transport of the chemical sodium(1+) [PMID 2430951, 2477373, 2559024, 2838329, 8798450, 8918259 and 7 more]; potassium(1+) [PMID 2430951, 2477373, 2559024, 2838329, 8798450, 8833915 and 10 more].
- Each of CACNA1C, CACNA2D2 controls transport of the chemical calcium(2+) [PMID 1309948, 2457808, 2844759, 5961668, 6218823, 7641683 and 63 more].
- Each of CACNA1G, CACNA1H controls transport of the chemical calcium(2+).
- Each of CACNB1, TRPV5 controls transport of the chemical calcium(2+) [PMID 1309948, 2457808, 2844759, 5961668, 6218823, 8107964 and 49 more].
- FXYD2 controls transport of the chemical potassium(1+), sodium(1+) [PMID 2430951, 2477373, 2559024, 2838329, 8798450, 8918259 and 7 more].
- HCN4 controls transport of the chemical sodium(1+); potassium(1+) [PMID 9023774, 9230439, 9452476, 9831708, 10025409, 10219239 and 51 more].
- RYR2 controls transport of the chemical calcium(2+) [PMID 2298749, 2321095, 2536303, 7588753, 8809036, 9395096 and 10 more].
- Each of SCN5A, SCNN1A, SCNN1B, SCNN1D, SCNN1G controls transport of the chemical sodium(1+) [PMID 1309946, 1325650, 7720699, 8626462, 8987816, 9037075 and 38 more].
- SLC8A1 controls transport of the chemical calcium(2+), sodium(1+) [PMID 1374913, 8021246, 12406570, 20298697, 26421717].
- Each of SNTA1, SNTB1, SNTB2 controls transport of the chemical sodium(1+).
- Found in complexes with one another: ATP1A1, ATP1A2, ATP1A3, ATP1A4, ATP1B1, ATP1B2, ATP1B3, FXYD2 [PMID 14681455, 18075585, 19542013, 21228272, 25772291, 35803952 and 1 more].
- Found in complexes with one another: ABCC8, ABCC9, KCNJ11, KCNJ8 [PMID 9182806, 9382894, 9488482, 9831708, 10194514, 14681455 and 6 more].
- Found in complexes with one another: SCN5A, SNTA1, SNTB1, SNTB2 [PMID 14681455, 19899002, 29068540].
- Found in complexes with one another: ALG10B, KCNE2, KCNH2 [PMID 10219239, 14681455].
- Found in complexes with one another: CACNA1C, CACNA2D2, CACNB1.
- Found in complexes with one another: CACNA1G, CACNA1H.
- Found in complexes with one another: DLG1, KCNA5.
- Found in complexes with one another: KCND3, KCNIP2.
- Found in complexes with one another: KCNE1, KCNQ1 [PMID 12623297, 14681455, 20974964, 25037568].
- Found in complexes with one another: KCNJ2, KCNJ4.
- Found in complexes with one another: KCNJ3, KCNJ5 [PMID 9478984, 9765280, 14681455].
- Found in complexes with one another: TPM1, TPM2.

Genes (45): ABCC8, ABCC9, ALG10B, ATP1A1, ATP1A2, ATP1A3, ATP1A4, ATP1B1, ATP1B2, ATP1B3, CACNA1C, CACNA1G, CACNA1H, CACNA2D2, CACNB1, DLG1, FXYD2, HCN4, KCNA5, KCND3, KCNE1, KCNE2, KCNH2, KCNIP2, KCNJ11, KCNJ2, KCNJ3, KCNJ4, KCNJ5, KCNJ8, KCNK1, KCNQ1, RYR2, SCN5A, SCNN1A, SCNN1B, SCNN1D, SCNN1G, SLC8A1, SNTA1, SNTB1, SNTB2, TPM1, TPM2, TRPV5
Small molecules (3): calcium(2+); potassium(1+); sodium(1+)